Operon: envY-ompT
Species: Escherichia coli K-12 MG1655
Database: RegulonDB 14.5
Location: 584680-586908, reverse strand
Promoter sequences: the transcription start is the capital letter

Genes in order:
1. envY (b0566): DNA-binding transcriptional activator EnvY
2. ompT (b0565): DLP12 prophage; omptin family outer membrane protease OmpT

Transcription units:
- ompT, from promoter ompTp, start -32 from ompT, sequence atataaacagtggagcaatatgtaattgactcattaagttagatataaaaaatacatattCaatcattaaaacgattgaat; activated by PhoP-phosphorylated; repressed by OmrA, OmrB. Unrated evidence, PMID 31964733.
- envY, ompT. Unrated evidence, PMID 6317653, 9278503.
